3,5-Dihydroxyphenylglyoxylate (cpd09096) in ModelSEED biochemistry

formula C8H5O5, charge -1, mass 181.0; SMILES O=C([O-])C(=O)c1cc(O)cc(O)c1; InChIKey IXVSXZQERGYQTA-UHFFFAOYSA-M

Synonyms: (3,5-dihydroxyphenyl)(oxo)acetate; (3,5-dihydroxyphenyl)glyoxylate; 2-(3,5-Dihydroxyphenyl)-2-oxoacetate; 2-(3,5-dihydroxyphenyl)-2-oxoacetate

KEGG C12325; MetaCyc CPD-15753; ChEBI 75210

Formed in:
- O2 + 3,5-Dihydroxyphenylacetyl-CoA => CoA + H+ + 3,5-Dihydroxyphenylglyoxylate (rxn04473, EC 1.13.11.80)
- 2-Oxoglutarate + 3,5-Dihydroxy-phenylglycine <=> L-Glutamate + 3,5-Dihydroxyphenylglyoxylate (rxn39738, EC 2.6.1.103)
Consumed in:
- Pyridoxamine phosphate + 3,5-Dihydroxyphenylglyoxylate <=> Pyridoxal phosphate + 3,5-Dihydroxy-phenylglycine (rxn04483)